MNXR156609: EX M01235

Reaction: gadoleic acid [side 1] = gadoleic acid [side 2]
Mass and charge balanced. Transport between compartments.
Compounds:
- gadoleic acid (MNXM54093; chebi:32419), C20H38O2, charge 0, SMILES CCCCCCCCCC/C=C\CCCCCCCC(=O)O

The same reaction in each source database:
- BiGG EX_M01235_e (EX M01235): 9Z-Eicosenoic Acid [model boundary] = 9Z-Eicosenoic Acid [extracellular]
- BiGG HMR_0296 (HMR 0296): 9Z-Eicosenoic Acid [cytosol] = 9Z-Eicosenoic Acid [extracellular]
- VMH HMR_0296: 9Z-eicosenoic acid [extracellular] => 9Z-eicosenoic acid [cytosol]
- VMH HMR_9759: 9Z-eicosenoic acid [lysosome] => 9Z-eicosenoic acid [cytosol]
